MESP1 (Homo sapiens): relations recorded in Comparative Toxicogenomics Database
This database curates links between chemicals and genes. Its gene-to-gene pairs are inferred by rule, often only because both genes are linked to the same chemical, so the cited papers may not show a direct effect.

MESP1 has its expression controlled by NOG [PMID 27188386]; TGFB1 [PMID 30165855].
MESP1 is affected by 17beta-estradiol [PMID 30165855]; 2,2',4,4',5,5'-hexachlorobiphenyl [PMID 23146750]; 2,2',4,4'-Tetrabromodiphenyl ether [PMID 23146750]; 3-methylcholanthrene [PMID 20348232]; Resveratrol [PMID 23557933]; all-trans-retinoic acid [PMID 23724009, 26272751]; aristolochic acid A [PMID 33212167]; benzo[a]pyrene [PMID 22316170, 27901495]; bisphenol A [PMID 23146750, 25181051]; butanal [PMID 26079696]; cadmium atom [PMID 24376830, 36321828]; carbamazepine [PMID 25979313]; cisplatin [PMID 27392435]; dexamethasone [PMID 34742744]; dorsomorphin [PMID 27188386]; lead(0) [PMID 28903495]; leflunomide [PMID 28988120]; niclosamide [PMID 36318118]; perfluorooctanoic acid [PMID 23146750]; phenylmercury acetate [PMID 26272509, 27188386]; rotenone [PMID 29955902]; sodium arsenite [PMID 34032870]; temozolomide [PMID 31758290]; thapsigargin [PMID 29453283]; valproic acid [PMID 29154799].
MESP1 is affected by vorinostat [PMID 27188386].
MESP1 is in a complex with AHR.